Reaction: NADP+ + Pyridoxal <-> NADPH + 4-Pyridoxolactone (SABIO-RK)

Microbacterium luteolum: pyridoxal 4-dehydrogenase (EC 1.1.1.107).
  NADP+ + Pyridoxal => NADPH + 4-Pyridoxolactone; recombinant; pH 8, 30 °C; concentration(Pyridoxal) 0.25 M, Km(NADP+) 0.00058 ± 0.00014 M